Curated chemical-gene interactions, Comparative Toxicogenomics Database
Organism: Homo sapiens

The compound results in decreased activity of protein:
- DPP4, DPP8 (PMID 17287297)

Compound: Vildagliptin (MeSH D000077597)
